Pathway figure: New Insights into Neuroinflammation Involved in Pathogenic Mechanism of Alzheimer’s Disease and Its Potential for Therapeutic Intervention
Paper: New Insights into Neuroinflammation Involved in Pathogenic Mechanism of Alzheimer’s Disease and Its Potential for Therapeutic Intervention. Tiantian Li, et al. Cells. 2022 Jun;11(12):1925. PMC9221885, F1
Automatic matches of the figure's words to Homo sapiens gene names (unchecked): IRF3, APOE, TREM2, NLRP3, MTOR, CGAS

Caption: Schematic illustration indicates the role of the microglial NF-κB, NLRP3, TREM2, and cGAS-STING in Alzheimer’s disease. Aβ triggers the activation of the NF-κB pathway and NLRP3 inflammasome, leading to inflammatory cytokine release and promoting the pyroptotic death of neurons. TREM2 pairs with DAP12 through charge interactions in the transmembrane domain. Aβ and lipid proteins are the main binding ligands on the TREM2 receptor. Upon binding, DAP12 gets phosphorylated and recruits spleen tyrosine kinase (SYK), which initiates a cascade of signaling events, including phosphoinositide 3-kinase (PI3K) activation, that targets AKT and then activates mammalian target of rapamycin (mTOR), leading to inhibition of autophagy and degradation of Aβ. Foreign or mt DNA activates cGAS, which synthesizes the second messenger cGAMP from ATP and GTP. cGAMP binds to STING, leading to downstream activation of transcription factors for type I IFNs and proinflammatory cytokines that modulate neuroinflammation to produce an immune response against the pathogenic entity.
